Reaction: L-homoserine (MNXM353) [side 1] + L-serine (MNXM737787) [side 2] = L-homoserine (MNXM353) [side 2] + L-serine (MNXM737787) [side 1]
Mass and charge balanced. Transport between compartments.

The same reaction in each source database:
- BiGG: L-Serine [cytosol] + L-Homoserine [extracellular] = L-Homoserine [cytosol] + L-Serine [extracellular]
- VMH: L-serine [extracellular] + L-homoserine [cytosol] => L-serine [cytosol] + L-homoserine [extracellular]

Names: Amino Acid-Polyamine-Organocation (APC)
EC numbers: 2.A.3.8.1
Source identifiers: BiGG r1595, VMH r1595
MetaNetX MNXR105549
